Organism: Leontocebus fuscicollis (Brown-mantled tamarin) (Saguinus fuscicollis)

Member: Galactoside alpha-(1,2)-fucosyltransferase 1, gene FUT1, UniProt Q866D2, EC 2.4.1.69, 2.4.1.344
  a beta-D-galactosyl-(1->4)-N-acetyl-beta-D-glucosaminyl derivative + GDP-beta-L-fucose = an alpha-L-Fuc-(1->2)-beta-D-Gal-(1->4)-beta-D-GlcNAc derivative + GDP + H(+) [RHEA:50668]
  a ganglioside GA1 + GDP-beta-L-fucose => a ganglioside Fuc-GA1 + GDP + H(+) [RHEA:48320]
  a beta-D-Gal-(1->3)-beta-D-GlcNAc-(1->3)-beta-D-Gal-(1->4)-beta-D-Glc-(1<->1')-Cer(d18:1(4E)) + GDP-beta-L-fucose => alpha-L-fucosyl-(1->2)- beta-D-galactosyl-(1->3)-N-acetyl-beta-D-glucosaminyl-(1->3)-beta-D-galactosyl-(1->4)-beta-D-glucosyl-(1<->1')-N-acylsphing-4-enine + GDP + H(+) [RHEA:32175]
  a neolactoside nLc4Cer(d18:1(4E)) + GDP-beta-L-fucose => a neolactoside IV(2)-alpha-Fuc-nLc4Cer(d18:1(4E)) + GDP + H(+) [RHEA:48304]
  a ganglioside GM1 + GDP-beta-L-fucose => a ganglioside Fuc-GM1 + GDP + H(+) [RHEA:48292]
  beta-D-galactosyl-(1->3)-N-acetyl-D-galactosamine + GDP-beta-L-fucose => alpha-L-fucosyl-(1->2)-beta-D-galactosyl-(1->3)-N-acetyl-D-galactosamine + GDP + H(+) [RHEA:62964]
  Location: Golgi apparatus, Golgi stack membrane; Single-pass type II membrane protein
  Function: Catalyzes the transfer of L-fucose, from a guanosine diphosphate-beta-L-fucose, to the terminal galactose residue of glycoconjugates through an alpha(1,2) linkage leading to H antigen synthesis that is an intermediate substrate in the synthesis of ABO blood group antigens. H antigen is essential for maturation of the glomerular layer of the main olfactory bulb, in cell migration and early cell-cell contacts during tumor associated angiogenesis (By similarity). Preferentially fucosylates soluble lactose and to a lesser extent fucosylates glycolipids gangliosides GA1 and GM1a (By similarity).
  Evidence for the pathway: by similarity

Pathway: protein glycosylation (protein modification) in Leontocebus fuscicollis (Brown-mantled tamarin) (Saguinus fuscicollis).
